Target: DRAXIN
Organism: Homo sapiens
Identifier: Q8NBI3
Protein name: Draxin

Regulation collected from pathway and interaction resources:
- SMARCA4 (SWI/SNF-related matrix-associated actin-dependent regulator of chromatin subfamily A member 4) regulates transcription of DRAXIN [PAZAR; PMID 19505939]
- Binding partners, no direction known: NTN1 [HINT, Lit-BM-17; PMID 26190107, 29503192]

Intercellular roles and location: extracellular, ligand, ligand regulator, secreted